p-cumate degradation

Organisms with evidence: Pseudomonas putida F1, Pseudomonas nitroreducens, Pseudomonas putida, Escherichia coli str. K-12 substr. MG1655, Comamonas testosteroni CNB-1, Bordetella sp. 10d, Pseudomonas sp. CF600, Clostridium acetobutylicum ATCC 824, Salmonella enterica subsp. enterica serovar Typhimurium str. LT2, Chlamydomonas reinhardtii, Bilophila wadsworthia
Source: MetaCyc
The source copy stores no step order; order and directions below are inferred from shared metabolites.

Identifier: PWY-5273
Pathway class: Aromatic Compound Degradation
Sub-pathways: 2-hydroxypenta-2,4-dienoate degradation; p-cumate degradation to 2-hydroxypentadienoate
Expected taxonomic range: Pseudomonadota
Key reactions: p-cumate 2,3-dioxygenase

Reactions in order:
1. H+ + p-cumate + NADH + oxygen => (2R,3S)-2,3-dihydroxy-2,3-dihydro-p-cumate + NAD+ (EC 1.14.12.25; RXN-664)
   enzyme: p-cumate 2,3-dioxygenase [Pseudomonas putida], encoded by cmtAa (CBP06_10610) + cmtAb (CBP06_10605) + cmtAc (CBP06_10600) + cmtAd (CBP06_10585)
2. (2R,3S)-2,3-dihydroxy-2,3-dihydro-p-cumate + NAD+ => H+ + 2,3-dihydroxy-p-cumate + NADH (EC 1.3.1.58; RXN-665)
   enzyme: 2,3-dihydroxy-2,3-dihydro-p-cumate dehydrogenase [Pseudomonas putida], encoded by cmtB (Pput_2895)
3. 2,3-dihydroxy-p-cumate + oxygen => 2-hydroxy-3-carboxy-6-oxo-7-methylocta-2,4-dienoate + H+ (EC 1.13.11.M5; RXN-666)
   enzyme: 2,3-dihydroxy-p-cumate 3,4-dioxygenase [Pseudomonas putida], encoded by cmtC (Q51976)
4. 2-hydroxy-3-carboxy-6-oxo-7-methylocta-2,4-dienoate + H+ => 2-hydroxy-7-methyl-6-oxo-2,4-octadienoate + CO2 (EC 4.1.1.M8; RXN-667)
   enzyme: 2-hydroxy-3-carboxy-6-oxo-7-methylocta-2,4-dienoate decarboxylase [Pseudomonas putida], encoded by cmtD (Q51979)
5. 2-hydroxy-7-methyl-6-oxo-2,4-octadienoate + H2O => (2Z)-2-hydroxypenta-2,4-dienoate + H+ + isobutanoate (EC 3.7.1.-; RXN-668)
   enzyme: 2-hydroxy-7-methyl-6-oxo-2,4-octadienoate hydrolase [Pseudomonas putida], encoded by cmtE (Q51980)
   enzyme: 2-hydroxy-6-oxo-7-methyl-octa-2,4-dienoate hydrolase [Pseudomonas nitroreducens], encoded by hbpD (O06648)
6. (2Z)-2-hydroxypenta-2,4-dienoate + H2O => (S)-4-hydroxy-2-oxopentanoate (EC 4.2.1.80; 2-OXOPENT-4-ENOATE-HYDRATASE-RXN)
   enzyme: 2-oxopent-4-enoate hydratase, gene not recorded
   enzyme: 2-oxopent-4-enoate hydratase [Pseudomonas putida], encoded by xylJ (P23107), cmtF, todG
   enzyme: 2-oxopent-4-enoate hydratase [Escherichia coli], encoded by mhpD (b0350); cofactors: Mn2+; inhibited by oxalate; located in cytosol
   enzyme: 2-oxopent-4-enoate hydratase [Comamonas testosteroni], encoded by cnbE (Q38M38)
   enzyme: 2-oxopent-4-enoate hydratase, gene not recorded; cofactors: Mg2+; inhibited by Hg2+
   enzyme: 2-oxopent-4-enoate hydratase [Bordetella sp. 10d], encoded by ahdF
7. (S)-4-hydroxy-2-oxopentanoate <=> acetaldehyde + pyruvate (EC 4.1.3.39; MHPELY-RXN)
   enzyme: 4-hydroxy-2-oxovalerate aldolase, gene not recorded
   enzyme: 4-hydroxy-2-oxovalerate aldolase [Pseudomonas putida], encoded by todH (Pput_2873), xylK (P51019), cmtG
   enzyme: 4-hydroxy-2-oxovalerate aldolase [Pseudomonas sp. CF600], encoded by dmpG (P51016); activated by Mn2+ (allosteric); inhibited by Zn2+ (allosteric), NADH
   enzyme: 4-hydroxy-2-oxovalerate aldolase [Escherichia coli], encoded by mhpE (b0352); located in cytosol
8. acetaldehyde + coenzyme A + NAD+ <=> acetyl-CoA + NADH + H+ (EC 1.2.1.10; ACETALD-DEHYDROG-RXN)
   enzyme: acylating aldehyde dehydrogenase [Pseudomonas putida], encoded by todI (Q51949)
   enzyme: acetaldehyde dehydrogenase [Clostridium acetobutylicum], encoded by adhE (CA_P0162)
   enzyme: acetaldehyde dehydrogenase [Escherichia coli], encoded by adhE (b1241); cofactors: Fe2+; activated by a thiol, 3-pyridinecarboxaldehyde adenine dinucleotide, NAD+; inhibited by AMP (competitive), guaiacol, ADP-D-ribose, benzaldehyde (competitive), AMP; located in cytosol
   enzyme: acetaldehyde dehydrogenase (acetylating) [Salmonella enterica], encoded by eutE (STM2463)
   enzyme: acetaldehyde dehydrogenase (acetylating) [Escherichia coli], encoded by mhpF (b0351); inhibited by acetaldehyde (competitive); located in cytosol
   enzyme: acetaldehyde dehydrogenase [Chlamydomonas reinhardtii], encoded by ADH1 (A8JI07); located in chloroplast
   enzyme: acetaldehyde dehydrogenase [Escherichia coli], encoded by eutE (b2455); located in cytosol
   enzyme: acetaldehyde dehydrogenase, gene not recorded
   enzyme: aldehyde dehydrogenase, gene not recorded
   enzyme: acetaldehyde dehydrogenase (acylating) [Pseudomonas sp. CF600], encoded by dmpF (Q52060)
   enzyme: acetaldehyde dehydrogenase (acetylating) [Bilophila wadsworthia], encoded by adhE (HMPREF0179_00640)
   enzyme: acetaldehyde dehydrogenase [Pseudomonas putida], encoded by cmtH

Genes (27): cmtAa, cmtAb, cmtAc, cmtAd, cmtB, cmtC, cmtD, cmtE, hbpD, xylJ, mhpD, cnbE, cmtF, todG, ahdF, todH, dmpG, xylK, mhpE, cmtG, todI, adhE, eutE, mhpF, ADH1, dmpF, cmtH
